MNXR157647: Galactolipid galactosyltransferase(16:1(9Z)/16:1(9Z))

Reaction: 1,2-Diacyl-sn-glycerol(18:1(9Z)/16:3(6Z,9Z,12Z)) + Digalactosyl-diacylglycerol(n-C16 1) = 1,2-Diacyl-3-O-galactosyl-sn-glycerol(18:1(9Z)/16:3(6Z,9Z,12Z)) + 1,2-Diacyl-3-beta-D-galactosyl-sn-glycerol (n-C16 1)
Not balanced or not checked.

The same reaction in each source database:
- BiGG GGGT_HDE_HDE_15_h (Galactolipid galactosyltransferase(16:1(9Z)/16:1(9Z))): Digalactosyl-diacylglycerol(n-C16 1) + 1,2-Diacyl-sn-glycerol(18:1(9Z)/16:3(6Z,9Z,12Z)) = 1,2-Diacyl-3-beta-D-galactosyl-sn-glycerol (n-C16 1) + 1,2-Diacyl-3-O-galactosyl-sn-glycerol(18:1(9Z)/16:3(6Z,9Z,12Z))
